One subsystem of sintGEM, a genome-scale metabolic model of Sungouiella intermedia: 21 reactions and 17 genes.

reaction | equation | compartment | EC | gene rule | PMID
4-aminobutyrate transaminase | 2-oxoglutarate + gamma-aminobutyrate => L-glutamate + succinic semialdehyde | cytoplasm | 2.6.1.19 | YGR019W or YGR019W | 10590462
acetyl-CoA synthetase | acetate + ATP + coenzyme A => acetyl-CoA + AMP + diphosphate | cytoplasm | 6.2.1.1 | YAL054C or YAL054C | 8910545
acetyl-CoA C-acetyltransferase | 2 acetyl-CoA <=> acetoacetyl-CoA + coenzyme A | cytoplasm | 2.3.1.9 | YPL028W | -
acetyl-CoA carboxylase, reaction | acetyl-CoA + ATP + bicarbonate => ADP + H+ + malonyl-CoA + phosphate | cytoplasm | 6.3.4.14 | YDL141W and YNR016C | -
acetyl-CoA synthetase | acetate + ATP + coenzyme A => acetyl-CoA + AMP + diphosphate | mitochondrion | 6.2.1.1 | YAL054C or YAL054C | -
acetyl-CoA C-acetyltransferase | 2 acetyl-CoA <=> acetoacetyl-CoA + coenzyme A | mitochondrion | 2.3.1.9 | YPL028W | -
acetyl-Coa carboxylase | acetyl-CoA + ATP + bicarbonate => ADP + H+ + malonyl-CoA + phosphate | mitochondrion | 6.3.4.14, 6.4.1.2 | YNR016C | 14761959
acetyl-CoA synthetase nuclear | acetate + ATP + coenzyme A => acetyl-CoA + AMP + diphosphate | nucleus | 6.2.1.1 | YAL054C or YAL054C | 16857587
glycine cleavage system | L-glycine + NAD + THF => 5,10-methylenetetrahydrofolate + ammonium + carbon dioxide + NADH | mitochondrion | 1.4.4.2, 1.8.1.4, 2.1.2.10 | YAL044C and YDR019C and YFL018C and YMR189W | -
itaconate-CoA ligase (ADP-forming) | ATP + coenzyme A + itaconate <=> ADP + itaconyl-CoA + phosphate | mitochondrion | 6.2.1.5 | YGR244C and YOR142W | 9874242
L-lactaldehyde:NADP+ 1-oxidoreductase | H+ + methylglyoxal + NADPH => (S)-lactaldehyde + NADP(+) | cytoplasm | 1.1.1.-, 1.1.1.21, 1.1.1.265, 1.1.1.283 | xyl1 or YHR104W or YGL039W or xyl1_2 or YGL039W | 12722185
tetrahydrofolate aminomethyltransferase | 5,10-methenyl-THF + H2O => 5-formyltetrahydrofolic acid + H+ | mitochondrion | 1.4.4.2, 1.8.1.4, 2.1.2.10 | YAL044C and YDR019C and YFL018C and YMR189W | -
glycine-cleavage complex (lipoamide) | H+ + L-glycine + lipoamide => carbon dioxide + S(8)-aminomethyldihydrolipoamide | mitochondrion | 1.4.4.2, 1.8.1.4, 2.1.2.10 | YAL044C and YDR019C and YFL018C and YMR189W | -
glycine-cleavage system (lipoamide) | S(8)-aminomethyldihydrolipoamide + THF => 5,10-methylenetetrahydrofolate + ammonium + dihydrolipoamide | mitochondrion | 1.4.4.2, 1.8.1.4, 2.1.2.10 | YAL044C and YDR019C and YFL018C and YMR189W | -
glycine-cleavage complex (lipoamide) | dihydrolipoamide + NAD => H+ + lipoamide + NADH | mitochondrion | 1.2.4.2, 1.4.4.2, 1.8.1.4, 2.1.2.10, 2.3.1.61 | (YAL044C and YDR019C and YFL018C and YMR189W) or (YDR148C and YFL018C and YIL125W) | -
oxoglutarate dehydrogenase (lipoamide) | 2-oxoglutarate + H+ + lipoamide => carbon dioxide + S(8)-succinyldihydrolipoamide | mitochondrion | 1.2.4.2, 1.8.1.4, 2.3.1.61 | YDR148C and YFL018C and YIL125W | 10224250
oxoglutarate dehydrogenase (dihydrolipoamide S-succinyltransferase) | coenzyme A + S(8)-succinyldihydrolipoamide => dihydrolipoamide + succinyl-CoA | mitochondrion | 1.2.4.2, 1.8.1.4, 2.3.1.61 | YDR148C and YFL018C and YIL125W | 2178788
succinate-CoA ligase (ADP-forming) | ADP + phosphate + succinyl-CoA => ATP + coenzyme A + succinate | mitochondrion | 6.2.1.5 | YGR244C and YOR142W | 9874242
glycine-cleavage complex (lipoylprotein) | H+ + L-glycine + lipoylprotein => carbon dioxide + S(8)-aminomethyldihydrolipoylprotein | mitochondrion | 1.4.4.2, 1.8.1.4, 2.1.2.10 | YAL044C and YDR019C and YFL018C and YMR189W | -
glycine-cleavage complex (lipoylprotein) | S(8)-aminomethyldihydrolipoylprotein + THF => 5,10-methylenetetrahydrofolate + ammonium + dihydrolipoylprotein | mitochondrion | 1.4.4.2, 1.8.1.4, 2.1.2.10 | YAL044C and YDR019C and YFL018C and YMR189W | -
glycine-cleavage complex (lipoylprotein) | dihydrolipoylprotein + NAD => H+ + lipoylprotein + NADH | mitochondrion | 1.4.4.2, 1.8.1.4, 2.1.2.10 | YAL044C and YDR019C and YFL018C and YMR189W | -

Subsystem: Propanoate metabolism